Regulon: HTCS_Pga regulon
Species: Bacteroides ovatus ATCC 8483
Database: RegPrecise 3
Biological process: Pectic galactan utilization
Effector: Pectic galactan
Regulator family: [Other]
Regulator locus tag: BACOVA_05495
Regulog: HTCS_Pga - Bacteroidaceae
Regulator type: Transcription factor
Regulation mode: activator
Size: 1 genes in 1 operons
Method: comparative genomics reconstruction; positions are relative to the first gene's start codon

Regulated operons:
- ganC. Site: TTCGTCCTATTTTT-(7)-TATGTCCAATCTGT at -99 (score 11.9). Genes: ganC (BACOVA_05493): Predicted endo-1,4-beta-galactosidase (EC 3.2.1.89).
